Model of the activation of the MprAB system
PepD Participates in the Mycobacterial Stress Response Mediated through MprAB and SigE   . Mark J. White, et al. J Bacteriol. 2010 Mar;192(6):1498-1510. PMC2832534, F7

Model of the activation of the MprAB system. Under nonstress conditions (left), an unidentified protein repressor (protein X) binds to MprB, keeping it in an inactive conformation and resulting in basal-level expression of mprAB transcription. In the presence of membrane stress (right), misfolded proteins accumulate in the extracytoplasmic space, resulting in the release of protein X from MprB and activation of the MprAB signaling pathway, including upregulation of sigE and subsequent induction of mprAB-pepD-moaB. PepD is secreted into the extracytoplasmic space between the cell membrane and the cell wall, where it functions to degrade and/or refold damaged substrate targets. Following proteolysis, the PDZ domain of PepD is removed in an autocatalytic event, resulting in release of PepD into the culture supernatant. Wavy lines indicate transcripts, with darker lines indicating higher expression lavels.

Candidate Homo sapiens genes, from OCR of the figure and alias matching: PEPD, PAQR8, PAQR7
